Naringin (cpd06681) in ModelSEED biochemistry

formula C27H32O14, charge 0, mass 580.0; SMILES C[C@@H]1O[C@@H](O[C@H]2[C@H](Oc3cc(O)c4c(c3)O[C@H](c3ccc(O)cc3)CC4=O)O[C@H](CO)[C@@H](O)[C@@H]2O)[C@H](O)[C@H](O)[C@H]1O; InChIKey DFPMSGMNTNDNHN-ZPHOTFPESA-N

Synonyms: Anatolioside; Brownioside; Foliumin; Ginsenoside; Naringenin 7-O-[alpha-L-rhamnosyl-(1->2)-beta-D-glucoside]; Naringenin 7-O-[beta-L-rhamnosyl-(1->2)-beta-D-glucoside]; Naringenin 7-O-neohesperidoside; Phlomisoside

KEGG C09789, G00262; MetaCyc NARINGIN

Formed in:
- UDP-L-rhamnose + Prunin <=> UDP + H+ + Naringin (rxn04635, EC 2.4.1.236)
- Naringin chalcone => Naringin (rxn07814)
Consumed in:
- Naringin => Neohesperidin (rxn07815)
- H2O + Naringin <=> beta-L-Rhamnose + Prunin (rxn41673)
- Malonyl-CoA + Naringin <=> CoA + 6"-O-malonylnaringin (rxn58218)